LDOC1 (Homo sapiens): relations recorded in Comparative Toxicogenomics Database

LDOC1 is affected by 17beta-estradiol [PMID 19619570, 21185374]; 2,3,7,8-tetrachlorodibenzodioxine [PMID 19619570]; Arsenic Trioxide [PMID 25258189]; Delta(9)-tetrahydrocannabinol [PMID 29691375]; Lactic Acid [PMID 30851411]; Resveratrol [PMID 23557933]; acrylamide [PMID 32763439]; aristolochic acid A [PMID 33212167]; benzo[a]pyrene [PMID 27901495]; cadmium atom [PMID 35301059]; cyclosporin A [PMID 27989131]; disodium selenite [PMID 18175754]; doxorubicin [PMID 29803840]; ivermectin [PMID 32959892]; mifepristone [PMID 17584828]; paracetamol [PMID 26690555]; potassium chromate [PMID 22714537]; sunitinib [PMID 31533062]; temozolomide [PMID 31758290]; valproic acid [PMID 29154799]; zoledronic acid [PMID 24714768].